Homocysteine
Gallus gallus, Comparative Toxicogenomics Database, MeSH D006710

Homocysteine results in decreased expression of mRNA:
- AKAP17A, ANKRD13A, ANXA10, APLP2, ARFGEF1, ARL13B, ATG4C, ATRX, BBX, BMS1, BRWD1, BTAF1, BTBD8, CCDC88A, CCDC88C, CDC2L1, CDC42BPA, CENPE, CUL1, DBF4, DBR1, DPY19L1, DUSP1, EFR3A, ENAH, GDI2, IPO7, IPO9, IQCE, JMJD1C, KCTD5, KDM2B, KLHL7, LIMS1, LIN28A, MAP1B, MARCHF6, MARCKS, MBOAT2, MCUR1, MDM2, MEIS2, MIA2, MSH6, MYH10, MYO1B, NDC80, NEK1, NKTR, NSUN2, PCSK5, PDE5A, PDHX, PEX2, PHF3, PLEKHA1, PLEKHA7, PPFIA1, RAD50, RALGAPA1, RB1CC1, RIF1, ROCK2, RRM2B, SAFB2, SCAF11, SEMA5B, SEMA6D, SETX, SH3KBP1, SLX4, SPON1, SPRED1, SPTBN1, STAU, SUGP2, SUV39H2, TMEM168, TOMM34, TOP2B, TPP2, TRPC7, TSPAN14, TTF1, TTK, UACA, UBA5, VPS36, YES1, YTHDC1, ZC3H13, ZFAND6, ZNF507, ZNF644 (PMID 17326132)

Homocysteine results in decreased expression of protein:
- BDNF, CCNE1, CDKN1A, GDNF, NCAM, PCNA, TUBB3 (PMID 31082465)

Homocysteine results in increased expression of mRNA:
- CSRP3, PDIA4, POMC (PMID 17326132)
- GFAP (PMID 31082465)

Homocysteine results in increased expression of protein:
- GFAP, TP53 (PMID 31082465)

Homocysteine results in increased expression of protein modified form:
- H2AX (PMID 31082465)

Effects on cell and tissue processes:
- Homocysteine affects forebrain morphogenesis, in Chick Embryo, Telencephalon (PMID 31082465)
- Homocysteine affects midbrain morphogenesis, in Chick Embryo, Mesencephalon (PMID 31082465)
- Homocysteine results in increased negative regulation of cell adhesion, in Chick Embryo, Mesencephalon (PMID 31082465)
- Homocysteine results in increased negative regulation of cell adhesion, in Chick Embryo, Telencephalon (PMID 31082465)
- Homocysteine results in increased negative regulation of cell proliferation in midbrain, in Chick Embryo, Mesencephalon (PMID 31082465)
- Homocysteine results in increased negative regulation of dendrite extension, in Chick Embryo, Mesencephalon (PMID 31082465)
- Homocysteine results in increased negative regulation of dendrite extension, in Chick Embryo, Telencephalon (PMID 31082465)
- Homocysteine results in increased negative regulation of mitotic cell cycle, in Chick Embryo, Mesencephalon (PMID 31082465)
- Homocysteine results in increased negative regulation of mitotic cell cycle, in Chick Embryo, Telencephalon (PMID 31082465)
- Homocysteine results in increased negative regulation of neural precursor cell proliferation, in Chick Embryo, Telencephalon (PMID 31082465)
- Homocysteine results in increased negative regulation of neuron differentiation, in Chick Embryo, Mesencephalon (PMID 31082465)
- Homocysteine results in increased negative regulation of neuron differentiation, in Chick Embryo, Telencephalon (PMID 31082465)
- Homocysteine results in increased negative regulation of neuron migration, in Chick Embryo, Mesencephalon (PMID 31082465)
- Homocysteine results in increased negative regulation of neuron migration, in Chick Embryo, Telencephalon (PMID 31082465)
- Homocysteine results in increased positive regulation of glial cell differentiation, in Chick Embryo, Mesencephalon (PMID 31082465)
- Homocysteine results in increased positive regulation of glial cell differentiation, in Chick Embryo, Telencephalon (PMID 31082465)
- Homocysteine affects ventricular system development, in Chick Embryo, Mesencephalon, Cerebral Ventricles (PMID 31082465)
- Homocysteine affects ventricular system development, in Chick Embryo, Telencephalon, Cerebral Ventricles (PMID 31082465)
